UPF3A (Homo sapiens): relations recorded in Comparative Toxicogenomics Database
Pathway Commons computed the links between genes from records about chemicals. Many just mean that two genes share a chemical or a treatment in the cited papers.

UPF3A has its expression controlled by INS [PMID 28628672]; NOG [PMID 27188386].
UPF3A has its state changed by ABCB1 [PMID 25728017, 28903495]; ALAD [PMID 16341691, 19515364, 20510440, 28903495, 30025905, 30081045]; ALDH2 [PMID 28212632, 28903495]; BACH1 [PMID 28903495, 36096218]; GCLM [PMID 25728017, 28903495]; GSTT1 [PMID 25728017, 28903495]; HECTD4 [PMID 28212632, 28903495]; MT2A [PMID 22005883, 28903495]; MYL2 [PMID 28212632, 28903495]; SLC11A2 [PMID 25483413, 28903495]; SLC4A7 [PMID 17687451, 28903495]; STIM1 [PMID 24953315, 28903495]; TRPC1 [PMID 24953315, 28903495]; VDR [PMID 19515364, 20692022, 23433214, 28903495].
UPF3A is affected by 3-isobutyl-1-methyl-7H-xanthine [PMID 28628672]; 4,4'-sulfonyldiphenol [PMID 28628672]; Arsenic [PMID 25304211]; Selenium [PMID 19244175]; Vitamin E [PMID 19244175]; aristolochic acid A [PMID 33212167]; benzo[a]pyrene [PMID 27901495]; bisphenol A [PMID 31601247]; bisphenol F [PMID 28628672]; cadmium atom [PMID 35301059]; caffeine [PMID 35688186]; dexamethasone [PMID 28628672]; dicrotophos [PMID 28302478]; dorsomorphin [PMID 27188386]; doxorubicin [PMID 29803840]; hydrogen peroxide [PMID 21179406]; indometacin [PMID 28628672]; lead(0) [PMID 28903495]; menadione [PMID 20044591]; methyl methanesulfonate [PMID 23649840, 26011545]; perfluorononanoic acid [PMID 32588087]; sunitinib [PMID 31533062]; temozolomide [PMID 31758290]; tert-butyl hydroperoxide [PMID 15336504]; valproic acid [PMID 24935251, 25979313, 26272509, 27188386, 29154799].